Protein-With-N-Terminal-Tryptophans (cpd27960) in ModelSEED biochemistry

formula C13H14N3O2R2, charge 1; SMILES *C(=O)[C@H](*)NC(=O)[C@@H]([NH3+])Cc1c[nH]c2ccccc12

Synonyms: L-tryptophanyl-L-amino acid-[protein]; a peptide with an N-terminal L-tryptophan

MetaCyc L-tryptophanyl-L-amino-acid-Protein, Protein-With-N-Terminal-Tryptophans

Formed in:
- H2O + Protein-With-N-Terminal-X-Trp <=> Amino-Acids-20 + Protein-With-N-Terminal-Tryptophans (rxn45373, EC 3.4.11.16)
Consumed in:
- H2O + Protein-With-N-Terminal-Tryptophans <=> L-Tryptophan + H+ + Peptides (rxn18030, EC 3.4.11.17)
- H2O + Protein-With-N-Terminal-Tryptophans <=> L-Tryptophan + N-Terminal amino acid (rxn46563, EC 3.4.11.17)